MNXR180412: (16:1) Desaturase

Reaction: hexadecanoate (MNXM108) + NADH (MNXM10) + O2 (MNXM735438) = NAD(+) (MNXM8) + hexadecenoate (MNXM900) + 2 H2O (WATER)
Not balanced or not checked.
Compounds:
- hexadecanoate (MNXM108; chebi:7896), C16H31O2, charge -1, SMILES CCCCCCCCCCCCCCCC(=O)[O-]
- NADH (MNXM10; chebi:57945), C21H27N7O14P2, charge -2, SMILES NC(=O)C1=CN([C@@H]2O[C@H](COP(=O)([O-])OP(=O)([O-])OC[C@H]3O[C@@H](N4C=NC5=C4N=CN=C5N)[C@H](O)[C@@H]3O)[C@@H](O)[C@H]2O)C=CC1
- O2 (MNXM735438; chebi:15379), O2, charge 0, SMILES O=O
- NAD(+) (MNXM8; chebi:57540), C21H26N7O14P2, charge -1, SMILES NC(=O)C1=CC=C[N+]([C@@H]2O[C@H](COP(=O)([O-])OP(=O)([O-])OC[C@H]3O[C@@H](N4C=NC5=C4N=CN=C5N)[C@H](O)[C@@H]3O)[C@@H](O)[C@H]2O)=C1
- hexadecenoate (MNXM900; seedM:cpd15237)
- H2O (WATER; mnx:WATER), H2O, charge 0, SMILES [H]O[H]
EC numbers: 1.14.99.-

The same reaction in each source database:
- ModelSEED rxn33900 ((16:1) Desaturase; JM_Cre_182): NADH + O2 + H+ + Palmitate = 2 H2O + NAD + hexadecenoate
